Relations of Homo sapiens NPAT in PhosphoSitePlus, through Pathway Commons

NPAT has its phosphorylation controlled by CDK2 [PMID 10995387, 21983960, 22424773, 23186163, 23312004, 23749302 and 2 more].